Module: RPA complex
KEGG module M00288
Type: Structural complex Pathway ko03030 ko03420 ko03430 ko03440 Brite ko03032 ko03400 Reference module
This entry has been withdrawn from the current release.

## Required orthologs, block by block
1. complex of replication factor A1 (RFA1, RPA1, K07466) + [replication factor A2 (RFA2, RPA2, K10739) or replication factor A4 (RPA4, K10741)] + replication factor A3 (RPA3, K10740) Genes: human RPA1, RPA2, RPA4, RPA3; budding yeast RFA1, RFA2; Arabidopsis AT1G03810, AT1G10590, AT1G23750, AT1G52950, RPA1A, AT2G33845, AT4G19130, AT4G28440, RPA70B, RPA70C, RPA70D, RPA2, RPA32B, AT3G52630, AT4G18590.

## Logical definition
K07466+(K10739,K10741)+K10740
